L-lysine degradation via saccharopine pathway in Rickettsia bellii (strain RML369-C)

Class: Amino-acid degradation

Sub-pathway: glutaryl-CoA from L-lysine
Step 6 of 6: Dihydrolipoyllysine-residue succinyltransferase component of 2-oxoglutarate dehydrogenase complex, gene sucB (RBE_1098), UniProt Q1RHI5, EC 2.3.1.61
  N(6)-[(R)-dihydrolipoyl]-L-lysyl-[protein] + succinyl-CoA = N(6)-[(R)-S(8)-succinyldihydrolipoyl]-L-lysyl-[protein] + CoA [RHEA:15213]
  Cofactors: (R)-lipoate
  Function: E2 component of the 2-oxoglutarate dehydrogenase (OGDH) complex which catalyzes the second step in the conversion of 2-oxoglutarate to succinyl-CoA and CO(2).
